Relations of Homo sapiens NRP2 in Comparative Toxicogenomics Database, through Pathway Commons
Gene-to-gene relations here were derived automatically, often by joining two papers through a shared chemical. They need not mean that one gene acts on the other.

NRP2 has its expression controlled by INS [PMID 28628672]; NOG [PMID 27188386]; TGFB1 [PMID 30165855].
NRP2 is affected by 17beta-estradiol [PMID 30165855]; 2,2',4,4'-Tetrabromodiphenyl ether [PMID 23146750, 27291303]; 3,3',4,4',5-pentachlorobiphenyl [PMID 23146750]; 3-Nitrobenzanthrone [PMID 34036453]; 3-isobutyl-1-methyl-7H-xanthine [PMID 28628672]; Arsenic [PMID 24675094, 25304211]; BKM120 [PMID 36139627]; CGP 52608 [PMID 28238834]; Dasatinib [PMID 20579391]; FR900359 [PMID 37730182]; N(alpha)-methyl-L-tryptophan [PMID 31054353]; N-acetylsphingosine; S-(1,2-dichlorovinyl)-L-cysteine [PMID 35811015]; Zinc deficiency [PMID 18593933]; aflatoxin B1 [PMID 30157460]; benzo[a]pyrene [PMID 27901495, 30157460]; benzo[e]pyrene [PMID 30157460]; bisphenol A [PMID 28628672, 29275510, 30951980, 31601247, 32370801, 33221593]; calcitriol [PMID 16002434]; cisplatin [PMID 27392435, 30871063]; cobalt dichloride [PMID 19320972]; crocidolite asbestos [PMID 18687144]; dexamethasone [PMID 28628672]; dicrotophos [PMID 28302478]; dorsomorphin [PMID 27188386].
NRP2 is affected by doxorubicin [PMID 29803840, 30031762]; entinostat [PMID 26272509, 27188386]; ethanol [PMID 23378141]; folic acid [PMID 21867686, 23378141]; fonofos [PMID 22847954]; genistein [PMID 16399490]; gold molecular entity [PMID 34973136]; hydroquinone O-beta-D-glucopyranoside [PMID 17103032]; indometacin [PMID 28628672]; lipopolysaccharide [PMID 35811015]; methapyrilene [PMID 30157460]; methylmercury chloride [PMID 23179753, 26272509, 27188386, 28001369]; nickel atom [PMID 24768652]; nickel sulfate [PMID 16780908, 18832182]; panobinostat [PMID 27188386]; parathion [PMID 22847954]; phenylmercury acetate [PMID 26272509, 27188386]; silicon dioxide [PMID 25351596]; silver molecular entity [PMID 29703973]; sodium arsenite [PMID 28589171]; sotorasib [PMID 36139627]; sphingosine 1-phosphate [PMID 15741222]; sunitinib [PMID 31533062]; terbufos [PMID 22847954]; thalidomide.
NRP2 is affected by titanium dioxide [PMID 34973136]; trametinib [PMID 36139627]; trichostatin A [PMID 24935251, 26272509, 27188386]; valproic acid [PMID 23179753, 24383497, 24935251, 25979313, 26272509, 27188386 and 1 more]; vorinostat [PMID 26272509, 27188386].
NRP2 is in a complex with RORA.